Pathway figure: Shows the KEGG map of the mRNA surveillance pathway in Saccharomyces cerevisiae as reported by Kanehisa and Goto (2000)
Paper: Frontiers in fungal phosphatases: molecular diversity, regulatory mechanisms, analytical methodologies, ecological significance, and prospects for sustainable utilization. Samiyah Saeed Al-Zahrani, et al. Front Bioeng Biotechnol. 2026 Feb 20;14(NA). PMC12963243, F6
Text mining of the figure suggests these Homo sapiens genes: RNMT, RNGTT, RNPS1, MAGOH, EIF4A3, CPSF7, PCF11, FUS, CPSF2, CPSF4, SSU72, CSTF1, CSTF3, CSTF2, SYMPK, UPF2, SMG6, SKI

Caption: Shows the KEGG map of the mRNA surveillance pathway in Saccharomyces cerevisiae as reported by Kanehisa and Goto (2000). The pathway depicts the involvement of phosphatases (TPD3, PPH21, PPH22, GLC7, CDC55, SSU72, RTS1, PPQ1) in mRNA quality control, including nonsense-mediated decay, translation regulation, and coordination with transcription and cell cycle processes
